Curated chemical-gene interactions, Comparative Toxicogenomics Database
Organism: organism not stated

Interactions in context:
- the compound binds to and results in decreased activity of GRM1 protein (PMID 15009663)

Compound: alpha-methyl-4-carboxyphenylglycine (MeSH C079694)
